SRPK3: innate immunity interactions
Curated in InnateDB. Organism: Homo sapiens.

Phosphorylation of SRPK3 by SRPK1 (phosphorylation reaction; SRPK1 as enzyme, SRPK3 as enzyme target). protein kinase assay, PMID 23602568